thiamine diphosphate salvage III (MetaCyc pathway; reactions matched in BKMS-react)

- thiamine diphosphokinase (EC 2.7.6.2) [Saccharomyces cerevisiae S288C THI80; Arabidopsis thaliana TPK1, TPK2; Bacillus subtilis subsp. subtilis str. 168 thiN]: ATP + thiamine = AMP + thiamine diphosphate
   note: natural substrates
   ids: KEGG R00619; MetaCyc THIAMIN-PYROPHOSPHOKINASE-RXN; BRENDA BR47855
Gene names in square brackets are Swiss-Prot proteins with that EC number.